Flagellar biosynthetic protein FlhB (flhB, b1880, UniProt P76299)

Organism: Escherichia coli K-12 MG1655
General function: protein secretion
Specific function: Required for formation of the rod structure in the basal body of the flagellar apparatus. Together with FliI and FliH, may constitute the export apparatus of flagellin.

Gene Ontology:
Function: bacterial-type flagellum assembly; integral component of membrane; plasma membrane; protein secretion